Reaction: S-adenosyl-L-homocysteine + 4-methylajmaline + H(+) = ajmaline + S-adenosyl-L-methionine
Mass and charge balanced.
Compounds:
- S-adenosyl-L-homocysteine (MNXM1102167; chebi:57856), C14H20N6O5S, charge 0, SMILES NC1=NC=NC2=C1N=CN2[C@@H]1O[C@H](CSCC[C@H]([NH3+])C(=O)[O-])[C@@H](O)[C@H]1O
- 4-methylajmaline (MNXM1411108; chebi:230509), C21H29N2O2, charge 1, SMILES CC[C@H]1[C@@H]2C[C@H]3[C@@H]4N(C)C5=C(C=CC=C5)[C@]45C[C@@H](C2[C@H]5O)[N+]3(C)[C@@H]1O
- H(+) (MNXM1; mnx:PROTON), H, charge 1, SMILES [H+]
- ajmaline (MNXM1105863; chebi:58567), C20H27N2O2, charge 1, SMILES CC[C@H]1[C@@H]2C[C@H]3[C@@H]4N(C)C5=C(C=CC=C5)[C@]45C[C@@H](C2[C@H]5O)[NH+]3[C@@H]1O
- S-adenosyl-L-methionine (MNXM1363767; chebi:59789), C15H23N6O5S, charge 1, SMILES C[S+](CC[C@H]([NH3+])C(=O)[O-])C[C@H]1O[C@@H](N2C=NC3=C2N=CN=C3N)[C@H](O)[C@@H]1O

The same reaction in each source database:
- Rhea: ajmaline + S-adenosyl-L-methionine = 4-methylajmaline + S-adenosyl-L-homocysteine + H(+)

Names: ajmaline N-methyltransferase
EC numbers: 2.1.1.393 (ajmaline N-methyltransferase)
Source identifiers: Rhea 79631
MetaNetX MNXR203070
